Relations of Homo sapiens LGALS9 in Comparative Toxicogenomics Database, through Pathway Commons
Pathway Commons computed the links between genes from records about chemicals. Many just mean that two genes share a chemical or a treatment in the cited papers.

LGALS9 has its expression controlled by IFNA1 [PMID 20370541]; IFNA13 [PMID 20370541].
LGALS9 is affected by Arsenic [PMID 25304211]; Arsenic Trioxide [PMID 15761015, 15894607]; BKM120 [PMID 36139627]; CGP 52608 [PMID 28238834]; N(alpha)-methyl-L-tryptophan [PMID 31054353]; acrylamide [PMID 32763439]; aflatoxin B1 [PMID 27153756, 30157460]; all-trans-retinoic acid [PMID 15498508, 15894607, 23830798, 33167477]; benzo[a]pyrene [PMID 27901495]; calcitriol [PMID 21592394, 26485663]; cisplatin [PMID 27392435]; hydroquinone [PMID 29221148]; nickel atom [PMID 24768652, 25583101]; silicon dioxide [PMID 25895662]; sotorasib [PMID 36139627]; tamibarotene [PMID 15498508]; testosterone [PMID 21592394]; trametinib [PMID 36139627]; zidovudine [PMID 20370541].
LGALS9 is in a complex with RORA.